P2ry12
Organism: Mus musculus
Protein name: P2Y purinoceptor 12

Ligands in cell-cell communication lists:
Gnai2 (Guanine nucleotide-binding protein G(i) subunit alpha-2): listed by Cain 2020, LIANA mouse consensus, OmniPath ligrecextra, Skelly 2018; PMID 8554519, 37155313
ADP: listed by MEBOCOST; metabolite receptor; PMID 24335194
Adenosine triphosphate: listed by MEBOCOST; metabolite receptor; PMID 24335194
Agt (Angiotensinogen): listed by NicheNet v1; predicted
Apln (Apelin): listed by NicheNet v1; predicted
Ccl19 (C-C motif chemokine 19): listed by NicheNet v1; predicted
Ccl20 (C-C motif chemokine 20): listed by NicheNet v1; predicted
Ccl21a (C-C motif chemokine 21a): listed by NicheNet v1; predicted
Ccl25 (C-C motif chemokine 25): listed by NicheNet v1; predicted
Ccl28 (C-C motif chemokine 28): listed by NicheNet v1; predicted
Ccl5 (C-C motif chemokine 5): listed by NicheNet v1; predicted
Cmtm6 (CKLF-like MARVEL transmembrane domain-containing protein 6): listed by NicheNet v1; predicted
Cort (Cortistatin): listed by NicheNet v1; predicted
Cxcl1 (Growth-regulated alpha protein): listed by NicheNet v1; predicted
Cxcl10 (C-X-C motif chemokine 10): listed by NicheNet v1; predicted
Cxcl11 (C-X-C motif chemokine 11): listed by NicheNet v1; predicted
Cxcl12 (Stromal cell-derived factor 1): listed by NicheNet v1; predicted
Cxcl13 (C-X-C motif chemokine 13): listed by NicheNet v1; predicted
Cxcl16 (C-X-C motif chemokine 16): listed by NicheNet v1; predicted
Cxcl2 (C-X-C motif chemokine 2): listed by NicheNet v1; predicted
Cxcl5 (C-X-C motif chemokine 5): listed by NicheNet v1; predicted
Cxcl9 (C-X-C motif chemokine 9): listed by NicheNet v1; predicted
Gal (Galanin peptides): listed by NicheNet v1; predicted
Gm13306: listed by NicheNet v1; predicted
Hc: listed by NicheNet v1; predicted
Insl5 (Insulin-like peptide INSL5): listed by NicheNet v1; predicted
Lgals3 (Galectin-3): listed by NicheNet v1; predicted
Npy (Pro-neuropeptide Y): listed by NicheNet v1; predicted
Pdyn (Proenkephalin-B): listed by NicheNet v1; predicted
Penk (Proenkephalin-A): listed by NicheNet v1; predicted
Pf4 (Platelet factor 4): listed by NicheNet v1; predicted
Pmch (Pro-MCH): listed by NicheNet v1; predicted
Pnoc (Prepronociceptin): listed by NicheNet v1; predicted
Pomc (Pro-opiomelanocortin): listed by NicheNet v1; predicted
Ppbp: listed by NicheNet v1; predicted
Ppy (Pancreatic polypeptide prohormone): listed by NicheNet v1; predicted
Pyy (Peptide YY): listed by NicheNet v1; predicted
Rln3 (Relaxin-3): listed by NicheNet v1; predicted
Saa1 (Serum amyloid A-1 protein): listed by NicheNet v1; predicted
Sst (Somatostatin): listed by NicheNet v1; predicted